Thiamine diphosphate biosynthesis in Saccharolobus islandicus (strain Y.N.15.51 / Yellowstone #2) (Sulfolobus islandicus)

Class: Cofactor biosynthesis

Member: Thiamine thiazole synthase, gene thi4 (YN1551_1140), UniProt C3NGI6, EC 2.4.2.59
  hydrogen sulfide + glycine + NAD(+) = ADP-5-ethyl-4-methylthiazole-2-carboxylate + nicotinamide + 3 H2O + H(+) [RHEA:55704]
  Cofactors: Fe(2+)
  Evidence for the pathway: by sequence model
Member: Probable tRNA sulfurtransferase, gene thiI (YN1551_1039), UniProt C3NG28, EC 2.8.1.4
  [ThiI sulfur-carrier protein]-S-sulfanyl-L-cysteine + a uridine in tRNA + 2 reduced [2Fe-2S]-[ferredoxin] + ATP + H(+) = [ThiI sulfur-carrier protein]-L-cysteine + a 4-thiouridine in tRNA + 2 oxidized [2Fe-2S]-[ferredoxin] + AMP + diphosphate [RHEA:24176]
  [ThiS sulfur-carrier protein]-C-terminal Gly-Gly-AMP + S-sulfanyl-L-cysteinyl-[cysteine desulfurase] + AH2 = [ThiS sulfur-carrier protein]-C-terminal-Gly-aminoethanethioate + L-cysteinyl-[cysteine desulfurase] + A + AMP + 2 H(+) [RHEA:43340]
  Location: Cytoplasm
  Evidence for the pathway: by sequence model
